Immune therapy and targeted therapy of melanoma
Dendritic cell vaccination in melanoma patients: From promising results to future perspectives. Steve Boudewijns, et al. Hum Vaccin Immunother. 2016 Oct;12(10):2523-2528. PMC5084999, F1

Immune therapy and targeted therapy of melanoma. aBy injecting activated dendritic cells (DCs) loaded with tumor antigens, DC vaccination aims to induce tumor associated antigen-specific T cells. Antigen presentation by DCs and co-stimulation signals (B7-CD28) result in T cell activation and proliferation. bTo keep an immune response in control, CTLA-4 is then up regulated on the surface of T cells, which binds stronger to B7 than CD28 and causes an inhibitory signal. Blocking CTLA-4 with monoclonal antibodies (ipilimumab) enhances T cell activation. cBinding of PD-1 on the T cells to PD-L1 on the tumor results in downregulation of effector functions of T cells, which inhibits the killing of tumor cells. Blockade of this ligation by anti-PD-1 antibodies (nivolumab, pembrolizumab) makes it possible for T cells to maintain their antitumor functions, which allow them to kill tumor cells. dBRAF is a kinase that is part of the RAS-BRAF-MEK-ERK mitogen-activated protein kinase (MAPK) pathway of cell proliferation. The tumors of approximately 40–60% of advanced melanoma patients harbor activating BRAF V600 mutations. The mutated kinase is constitutively active, which results in unregulated cell proliferation. This process can be blocked by selective BRAF inhibitors (vemurafenib, dabrafenib). eSingle-agent BRAF inhibition results commonly in progressive disease due to acquired resistance, which is commonly caused by genetic escape mechanisms resulting in MAPK pathway independant signaling. Upfront inhibition of both MEK (cobimetinib, trametinib) and the mutated BRAF kinases might counteract this form of resistance. (+) indicates a stimulatory effect; (−) indicates an inhibitory effect. Abbrevations: CTLA-4, cytotoxic T-lymphocyte-associated antigen 4, MHC, major histocompatibility complex; PD-1, programmed death-1; PD-L1, programmed death ligand-1; TCR, T cell receptor.
